acetoacetate degradation (to acetyl CoA)

Organism: Escherichia coli K-12 MG1655
Source: EcoCyc 27.1

Reactions in order:
1. acetoacetate + acetyl-CoA <=> acetoacetyl-CoA + acetate (EC 2.8.3.9; ACETOACETYL-COA-TRANSFER-RXN)
   enzyme: acetoacetyl-CoA transferase, encoded by atoD (b2221) + atoA (b2222); inhibited by acetyl-CoA (competitive), p-chloromercuribenzoate, coenzyme A (competitive), epsilon-acetyl-CoA (competitive); evidence: experimental, PMID 1103741
   enzyme: acetate CoA-transferase, encoded by ydiF (b1694); evidence: computational, PMID 12952533, 16253988
2. acetoacetyl-CoA + coenzyme A <=> 2 acetyl-CoA (EC 2.3.1.16, 2.3.1.9; ACETYL-COA-ACETYLTRANSFER-RXN)
   enzyme: acetyl-CoA acetyltransferase, encoded by atoB (b2224); inhibited by acetoacetyl-CoA; Km acetoacetyl-CoA 17.6 µM, coenzyme A 8 µM, acetyl-CoA 470 µM, acetyl-CoA 138.6 µM; kcat acetoacetyl-CoA 220.5 /s, acetyl-CoA 6.5 /s; evidence: experimental, PMID 9904, 27380370. Note: The enzyme was initially purified from E. coli B [PMID 236278].  Vapp in the direction of acetoacetyl-CoA cleavage is 0.85 µM per minute, while the condensation reaction is catalyzed at 38 nM per minute [PMID 9904].

Genes (4): atoD, atoA, ydiF, atoB

Identifier: ACETOACETATE-DEG-PWY
Synonyms: acetoacetic acid degradation (to acetyl CoA)
Pathway class: Degradation/Utilization/Assimilation - Other
Linked pathways: acetyl-CoA -> TCA cycle I (prokaryotic)
Evidence: experimental

Summary:
E. coli is able to utilize acetoacetate as a total source of carbon and energy via the two-step pathway shown here. As end-product, the pathway has a net yield of one molecule of acetyl-CoA which feeds into central metabolism via the TCA cycle. Use of acetoacetate as a substrate increases the levels of these two enzymes 200- to 300-fold. [PMID 4563344]

Review: Clark, D.P. and John E. Cronan. EcoSal Module 3.4.4
